2,4-dienoyl-CoA reductase [NADPH] (fadH, PA3092); also called 2,4-dienoyl coenzyme A reductase

Organism: Pseudomonas aeruginosa PAO1
General function: Involved in catalytic activity
Specific function: Catalyzes the NADP-dependent reduction of 2,4-dienoyl- CoA to yield trans-2- enoyl-CoA

Reactions
trans-2,3-Dehydroacyl-CoA + NADP <=> trans,trans-2,3,4,5-Tetradehydroacyl-CoA + NADPH + Hydrogen ion
trans-Delta2, cis-delta4-decadienoyl-CoA + NADPH + Hydrogen ion => (2E)-Decenoyl-CoA + NADP
Trans-2,3-didehydroacyl-CoA + NADP => trans,trans-2,3,4,5-tetradehydroacyl-CoA + NADPH

Metabolites
(2E)-Decenoyl-CoA; Hydrogen ion; NADP; NADPH; trans-Delta2, cis-delta4-decadienoyl-CoA

Gene Ontology
Function: binding; catalytic activity; FMN binding; nucleotide binding; oxidoreductase activity
Process: metabolic process